L-proline degradation (PROUT-PWY)

Organism: Pseudomonas aeruginosa PAO1
Source: PAMDB

Metabolites:
Hydrogen ion; Water; NADH; NAD+; L-Proline; L-glutamate; (S)-1-pyrroline-5-carboxylate; L-Glutamic-gamma-semialdehyde